hsa-miR-3188
Mus musculus, miRTarBase

Content: experimentally tested microRNA to target interactions; genes are those of the organism named

Weak evidence from HITS-CLIP聽, PMID 24038734 (1):
Tnfrsf10b
